Protein complexes predicted from mass spectrometry experiments, hu.MAP 3.0, confidence level 5 of 6 (1 is the highest)
Organism: Homo sapiens

Complex 10312.1: GPC4, FGF1, SDC4, GPC1, TGFBR3, CEACAM7, CAMKV, HBEGF, JCAD, GPC6
Complex 10313.1: PDPN, DCPS, IMMP2L, SLC38A7, EVA1B, CA14
Complex 10314.1: EXTL3, TM7SF2, B3GAT3, TSPAN15, HRH1, PIGG, TMEM164, SYPL2, MFSD12, TMEM54, DMAC1
Complex 10315.1: DEAF1, PTK2, BSPRY, RNF135
Complex 10316.1: DEFB125, OSCP1, WDR54
Complex 10317.1: MAP1B, MAP1S, ELMOD3, RASSF1
Complex 10318.1: AKR1C4, AKR1C3, AKR1D1, AKR1C2, AKR1C1, GDPD2
Complex 10319.1: GLIPR1, TMEM182, RIT1, RIT2, CKLF
Complex 10320.1: IMPA2, CREG1, PCP4, ARSF, GPLD1, NT5C1A
Complex 10321.1: KCNT2, PCDHA7, PCDHA6, PCDHA4, PCDHA12, PCDHB14, PCDHA8, PCDHA3, PCDHA2, PCDHA13, PCDHA11, PCDHA10, PCDHA1
Complex 10322.1: RHPN2, TRMO, TRMT9B
Complex 10323.1: AREL1, UBA52, CYP51A1, PDZD8, ZNRF4, TYW1, SLC27A6, DAGLA
Complex 10324.1: BEND7, ZNF296, MBD3L1, ZNF521, BCL11A
Complex 10325.1: SEC14L2, SPANXN2, SEC14L4, SEC14L3
Complex 10326.1: RHBDL1, TCL1B, MAGI3, MAGI2, DLG3
Complex 10327.1: STC2, IL6ST, ADAMTS15, PLAC1, ST14
Complex 10328.1: TRIM49, CKS1B, CILK1
Complex 10329.1: PAK3, EEF1AKMT2, PTPRN2, MSRB2
Complex 10330.1: KCTD9, MSANTD4, GOLGA6A
Complex 10331.1: MECOM, FAM199X, ERMAP, BSDC1
Complex 10332.1: ZNF609, CEP104, VWA5B2, LOXL4
Complex 10333.1: FOXS1, STRN, PPFIA3, MAP4K4, FECH, IGFBP5, PPP2R1A, PPP2R1B, CCNG1, PPP4C, PPP2CB, PPP2R2A, PPP2CA, IGBP1, PPP2R2B, FOXC1, STRN3, PPFIA1, PPP2R5C, SERTAD2, PPP2R5D, SLMAP, PPP2R5A, PPP2R5B, CCDC6, PPP2R5E, SGO2, SGO1, IER5L, STRIP1, IER5, PPP2R2D, KNDC1, FILIP1, ANKLE2, PGCKA1, FBXL16, MINK1, PPP4R1, CTTNBP2, PABIR1, FOXC2, SIKE1, IER2, PDCD10, PRR14, RAB11FIP5, CDCA4, C1orf21, STRN4, SERTAD4, FGFR1OP2, TBCCD1, STK26, CTTNBP2NL, SERTAD1, STRIP2, TRAF3IP3, PPP2R2C, MOB4, PPME1, PPP2R3B, STK24
Complex 10334.1: CYP24A1, CRYZ, PCK2, HSD17B8, NIPSNAP1, IARS2
Complex 10335.1: LY86, TGFB1, CFC1, DTWD1, ADAMTS14, ADAM19, LTBP3, LAMC3
Complex 10336.1: CTDSPL2, C1orf174, PDIK1L, EGLN3
Complex 10337.1: KIF14, SLC27A1, PBXIP1, RDH14
Complex 10338.1: MCRIP1, GIGYF1, DDX6, LSM12, NUFIP2, ATXN2L, ATXN2, MCRIP2
Complex 10339.1: RGPD3, VAV2, SHC2, SDR39U1
Complex 10340.1: KIF5C, TRAK2, MYCL, KIF5B, KLC1, KIF5A, CTU2, KLC3, SYNE4, KLC2, KLC4, TRAK1
Complex 10341.1: UNG, CAMK2B, CAMK2D, PUSL1, SNRK, CAMK2A
Complex 10342.1: PLS1, PTGR1, STING1
Complex 10343.1: ORMDL2, ORMDL3, SLC2A12, SLC25A28, CHST11
Complex 10344.1: SCCPDH, TMEM160, KCNMB2
Complex 10345.1: A0A0A0MRK1, SFSWAP, ZNF624
Complex 10346.1: ESPN, SIRT5, BAIAP2L1
Complex 10347.1: PJA2, PTTG1, ESPL1, CACUL1, KLHL34, M1AP, DDX11
Complex 10348.1: IQSEC2, CYS1, Q8WV35, RTEL1
Complex 10349.1: ETF1, UBE2T, CDV3, TLN1
Complex 10350.1: PGRMC2, CAMSAP1, MFHAS1
Complex 10351.1: KLK8, SLC2A1, TIMM17A, RAB18
